Reaction: 2 O2 + Dihomomethionine <-> 3 H2O + CO2 + 5-Methylthiopentanaldoxime (SABIO-RK)
MetaNetX Reaction: MNXR172676

Arabidopsis thaliana: homomethionine N-monooxygenase (EC 1.14.14.42), CYP79F1 (Q949U1). Source: CYP79F1 and CYP79F2 have distinct functions in the biosynthesis of aliphatic glucosinolates in Arabidopsis (PMID 12609033).
  - Dihomomethionine + O2 => H2O + 5-Methylthiopentanaldoxime + CO2; cofactor Heme; recombinant; pH 7.5, 25 °C; Km(Dihomomethionine) 3.4e-05 ± 1.4e-05 M